MYRF (myelin regulatory factor)
Homo sapiens, CollecTRI

Content: signed transcription factor to target gene interactions collected from curated and text-mined resources

Targets with no sign in the literature, counted as activated by default (10):
- ABCB1 (ATP binding cassette subfamily B member 1): ExTRI; PMID 21980509
- ADAM2 (ADAM metallopeptidase domain 2): ExTRI; PMID 23065232
- CDR2 (cerebellar degeneration related protein 2): ExTRI; PMID 21980509
- COL5A2 (collagen type V alpha 2 chain): ExTRI; PMID 10429946
- FGF2 (fibroblast growth factor 2): ExTRI; PMID 7565669
- MYF6 (myogenic factor 6): ExTRI; PMID 7739551
- MYH7B (myosin heavy chain 7B): ExTRI, NTNU curated; PMID 22638570
- MYOG (myogenin): ExTRI; PMID 12694204
- SMARCA4 (SWI/SNF related BAF chromatin remodeling complex subunit ATPase 4): ExTRI; PMID 23637598
- STAB1 (stabilin 1): ExTRI; PMID 18489770
